gamma-Glutamyltransferase Deficiency
Source: PathBank, through Pathway Commons. Organism: Homo sapiens.
The pairs below are inferred automatically from reactions and complexes. Any citations are for those, not for the pair itself.

Relations between its molecules:
- ANPEP catalyses a step that precedes the step catalysed by GCLC, GCLM [PMID 12675513].
- CASP7 catalyses a step that precedes the step catalysed by GCLC, GCLM.
- Each of GCLC, GCLM catalyses a step that precedes the step catalysed by GGCT [PMID 7826375, 9675072, 17932939, 18515354]; GSS [PMID 447639, 7646467, 7826375, 8896573, 9675072, 10369661 and 1 more].
- GGCT catalyses a step that precedes the step catalysed by GCLC, GCLM [PMID 10515893, 10733484, 12663448, 17932939, 18515354]; OPLAH [PMID 2570694, 9516961, 9751079, 17932939, 18515354, 21651516 and 1 more].
- GGT6 catalyses a step that precedes the step catalysed by ANPEP, CASP7; GCLC, GCLM [PMID 9080, 19463, 2573352, 7826375, 8813074, 9675072 and 7 more].
- GSS catalyses a step that precedes the step catalysed by GPX1 [PMID 807573, 2501828, 3457020, 5549561, 6816802, 7646467 and 9 more].
- GSTO2 catalyses a step that precedes the step catalysed by GGT6.
- OPLAH catalyses a step that precedes the step catalysed by GCLC, GCLM [PMID 7826375, 9516961, 9675072, 9751079, 10515893, 10733484 and 3 more].
- Each of S-(methyl)glutathione, L-alanine is consumed under control of GGT6.
- Each of ATP, L-glutamic acid, L-cysteine is consumed under control of GCLC, GCLM.
- glycine is consumed under control of GSS.
- hydrogen peroxide is consumed under control of GPX1 [PMID 807573, 3457020, 5549561, 8204670, 8428933, 10833429 and 10 more].
- glutathione is consumed under control of GGT6 [PMID 9080, 19463, 2573352, 8813074, 17924658, 18357469 and 2 more]; GPX1 [PMID 10833429, 10919671, 12398934, 12829378, 23152058, 25047527]; GSR, GSTO2.
- L-gamma-glutamyl-L-cysteine is consumed under control of GGCT, GSS.
- glutathione disulfide is consumed under control of GSR.
- 5-oxo-L-proline is consumed under control of OPLAH.
- bromomethane is consumed under control of GSTO2.
- L-cysteinylglycine is consumed under control of ANPEP [PMID 6126478, 12675513]; CASP7.
- gamma-Glu-Ala is consumed under control of GGCT [PMID 2570694].
- Each of S-(methyl)glutathione, 5-oxo-L-proline is used to produce L-glutamic acid.
- Each of ATP, L-glutamic acid, L-cysteine is used to produce ADP, L-gamma-glutamyl-L-cysteine, phosphoric acid.
- Each of glycine, glutathione disulfide is used to produce glutathione.
- hydrogen peroxide is used to produce glutathione disulfide.
- glutathione is used to produce L-cysteinylglycine, S-(methyl)glutathione, gamma-Glu-Ala, glutathione disulfide, hydrogen bromide.
- L-alanine is used to produce L-cysteinylglycine [PMID 7892271]; gamma-Glu-Ala.
- L-gamma-glutamyl-L-cysteine is used to produce 5-oxo-L-proline, L-cysteine, glutathione.
- bromomethane is used to produce S-(methyl)glutathione, hydrogen bromide.
- L-cysteinylglycine is used to produce L-cysteine, glycine [PMID 6126478, 12675513].
- gamma-Glu-Ala is used to produce 5-oxo-L-proline, L-alanine.
- ANPEP controls production of L-cysteine, glycine [PMID 6126478, 12675513].
- CASP7 controls production of L-cysteine, glycine.
- Each of GCLC, GCLM controls production of ADP, L-gamma-glutamyl-L-cysteine, phosphoric acid.
- GGCT controls production of L-alanine [PMID 2570694]; 5-oxo-L-proline, L-cysteine.
- GGT6 controls production of L-cysteinylglycine, L-glutamic acid, gamma-Glu-Ala.
- GPX1 controls production of glutathione disulfide.
- GSR controls production of glutathione [PMID 18638483]; glutathione disulfide.
- GSS controls production of glutathione [PMID 18487201].
- GSTO2 controls production of S-(methyl)glutathione, hydrogen bromide.
- OPLAH controls production of L-glutamic acid.
- ATP reacts with L-cysteine, L-glutamic acid.
- glycine reacts with L-gamma-glutamyl-L-cysteine.
- L-glutamic acid reacts with L-cysteine.
- hydrogen peroxide reacts with glutathione [PMID 3619451, 3693360, 9639555, 10833429, 10919671, 12398934 and 5 more].
- glutathione reacts with L-alanine, bromomethane.
- Found in complexes with one another: GCLC, GCLM [PMID 9675072, 9841880, 14681455, 21657237].

Genes (11): ANPEP, CASP7, GCLC, GCLM, GGCT, GGT6, GPX1, GSR, GSS, GSTO2, OPLAH
Small molecules (17): 5-oxo-L-proline; ADP; ATP; L-alanine; L-cysteine; L-cysteinylglycine; L-gamma-glutamyl-L-cysteine; L-glutamic acid; S-(methyl)glutathione; bromomethane; gamma-Glu-Ala; glutathione; glutathione disulfide; glycine; hydrogen bromide; hydrogen peroxide; phosphoric acid